Candidate Homo sapiens genes, from OCR of the figure and alias matching: BCR, LEP, PLCG2, TRAF2, MYD88, TRAF3, CYLD, IRAK4, MALT1, BCL10, CARD11, TAB2, TAB3, TAB1, TRAF6, NFKB1, OTULIN, RELB

Caption: Activation of canonical and non-canonical NF-κB signaling pathways through membrane-bound extracellular ligands. TNFR and toll-like receptor (TLR) family members, as well as antigen receptors activate the canonical pathway; and regulation of B cell activating factor receptor (BAFFR), CD40, OX40, LTβR, and receptor activator of nuclear factor kappa-B (RANK) activate the non-canonical pathway. Triggering of canonical pathway results in activation of p50/p65 (RelA), while the non-canonical pathway signaling leads to activation of p52/RelB complexes. Both pathways require phosphorylation and activation of inhibitor of kappa B kinase (IKK) subunit(s) in order to release NF-κB molecules that are sequestered by an inhibitor, e.g., IκBα or p100. Phosphorylation and ubiquitination of the inhibitors by IKKs release NF-κB that translocate into nucleus in the forms of homodimers or heterodimers complexes and bind to the κB site of their target genes.
Paper: Nuclear Factor-kappaB in Autoimmunity: Man and Mouse. Bahar Miraghazadeh, et al. Front Immunol. 2018;9:613. PMC5900062, F1
Pathway figure: Canonical and non-canonical NFKB signaling pathways
